# Transaldolase (TAL1, YLR354C, UniProt P15019)

Organism: Saccharomyces cerevisiae S288C
EC: 2.2.1.2
General function: Involved in catalytic activity
Specific function: Transaldolase is important for the balance of metabolites in the pentose-phosphate pathway

## Pathways
xylitol degradation (PW002433); Pentose phosphate pathway (ec00030)

## Reactions
D-Glyceraldehyde 3-phosphate + D-Sedoheptulose 7-phosphate => D-Erythrose 4-phosphate + β-D-fructofuranose 6-phosphate
D-Glyceraldehyde 3-phosphate + D-Sedoheptulose 7-phosphate <=> D-Erythrose 4-phosphate + Fructose 6-phosphate

## Metabolites
Fructose 6-phosphate; D-Glyceraldehyde 3-phosphate; D-Sedoheptulose 7-phosphate; D-Erythrose 4-phosphate; Sedoheptulose 7-phosphate; β-D-fructofuranose 6-phosphate

## Gene Ontology
Component: cell part; intracellular part; cytoplasm
Function: transaldolase activity; catalytic activity; transferase activity; transferase activity, transferring aldehyde or ketonic groups
Process: pentose-phosphate shunt; metabolic process; primary metabolic process; carbohydrate metabolic process; small molecule metabolic process; alcohol metabolic process; monosaccharide metabolic process; hexose metabolic process; glucose metabolic process; glucose catabolic process

## References
PMID 2185015, PMID 9169871, PMID 3027658, PMID 8109173, PMID 9298649, PMID 14562106, PMID 18407956